PRKACA (Homo sapiens): relations recorded in INOH
Pathway Commons derived these pairs by rule from the database's reactions. Any PMIDs belong to those reactions, and may not test the pair. Where INOH names a whole class, such as kinases, every member is listed, tested or not.

PRKACA changes the state of AKT1 [PMID 13678960, 15996891, 16303314]; AKT2 [PMID 13678960, 15996891, 16303314]; AKT3 [PMID 13678960, 15996891, 16303314].
PRKACA controls phosphorylation of AKT1 [PMID 15996891, 16303314]; AKT2 [PMID 15996891, 16303314]; AKT3 [PMID 15996891, 16303314]; SRC [PMID 11804588, 12221082, 12606547, 15546918, 17192257, 18088087 and 23 more].